Organism: Homo sapiens
Source: OmniPath curated transcription factor targets

Targets, with the resources that list them (3):
- RPS10 (ribosomal protein S10): CollecTRI, GOA, SIGNOR; PMID 17220279
- RPS12 (ribosomal protein S12): CollecTRI, GOA, SIGNOR; PMID 17220279
- RPS6 (ribosomal protein S6): CollecTRI, GOA, SIGNOR; PMID 17220279

Transcription factor: ZBED1 (zinc finger BED-type containing 1)
